Possible Homo sapiens genes, matched automatically to the figure's text: SIRT1, SIRT2, FOXO3, NRF1, ADA, TFAM, PINK1, ATF4, SIRT3, OGG1

Caption: SIRTs-regulated pathways where viral protein Tat induces cytotoxicity. (1) Mitochondria biogenesis. SIRT1 participates in this cellular process through several deacetylation reactions. First, SIRT1 deacetylates LKB1, which in turn activates AMPK. This kinase phosphorylates FOXO3, which is also deacetylated by SIRT1 to induce transcription of genes such as PGC1α. SIRT1-mediated deacetylation of PGC1α promotes the expression of genes involved in mitochondria biogenesis, such as Nrf1-2 and TFAM. SIRT2 could participate in this process by interaction with PGC1α in the same way that SIRT1 (2) UPR. SIRT1 influences the phosphorylation of eIF-2α in two ways, one of which is through modulating phosphorylation levels of PERK, which activates eIF-2α. The second pathway is when SIRT1 regulates dephosphorylation/deacetylation of eIF-2α via GADD34/PP1 complex. (3) Mitophagy. The SIRT1/3-mediated deacetylation of FOXO3 promotes transcription of PINK1, a key protein in mitophagy. SIRT3 deacetylates p53/Parkin complex, allowing parkin translocation to the OMM to initiate mitophagosome formation. (4) Mitochondria fusion. SIRT3-mediated deacetylation of OPA1 promotes mitochondrial fusion and modulation of mtDNA copies, morphology, and size of mitochondria. (5) Antioxidant response. Expression of MnSOD is induced by SIRT3-mediated deacetylation of FOXO3. (6) mtDNA repair. SIRT3-mediated deacetylation prevents degradation of OGG1, which in turn DNA eliminates oxidized guanine 8-oxoG to repair the mtDNA. (7) Microtubule stability. SIRT2 interacts with α-tubulin, which is part of the cytoskeleton. Acetylation levels correlate with microtube stability. Image created with BioRender.com (Toronto, ON, Canada).
Paper: Sirtuins Modulation: A Promising Strategy for HIV-Associated Neurocognitive Impairments. Izchel Figarola-Centurión, et al. Int J Mol Sci. 2022 Jan;23(2):643. PMC8775450, F2
Pathway figure: Sirtuins Modulation: A Promising Strategy for HIV-Associated Neurocognitive Impairments
